LRP1, low density lipoprotein receptor-related protein 1 (Homo sapiens)

Lipid-related gene in the LIPID MAPS Proteome Database (LMP006806). Gene ID 4035. UniProt Q07954.

Synonyms: A2MR; APOER; APR; CD91; IGFBP3R; LRP; LRP1A; TGFBR5
Alternate names: prolow-density lipoprotein receptor-related protein 1; LRP-1; type V tgf-beta receptor; apolipoprotein E receptor; alpha-2-macroglobulin receptor; TbetaR-V/LRP-1/IGFBP-3 receptor
Map Location: 12q13.3
Summary: The protein encoded by this gene is an endocytic receptor involved in several cellular processes, including intracellular signaling, lipid homeostasis, and clearance of apoptotic cells. In addition, the encoded protein is necessary for the A2M-mediated clearance of secreted amyloid precursor protein and beta-amyloid, the main component of amyloid plaques found in Alzheimer patients. Expression of this gene decreases with age and has been found to be lower than controls in brain tissue from Alzheimer patients. [provided by RefSeq, Jan 2010]
Function: Endocytic receptor involved in endocytosis and in phagocytosis of apoptotic cells. Required for early embryonic development. Involved in cellular lipid homeostasis. Involved in the plasma clearance of chylomicron remnants and activated LRPAP1 (alpha 2-macroglobulin), as well as the local metabolism of complexes between plasminogen activators and their endogenous inhibitors. May modulate cellular events, such as APP metabolism, kinase-dependent intracellular signaling, neuronal calcium signaling as well as neurotransmission.
Function: Functions as a receptor for Pseudomonas aeruginosa exotoxin A.
Ptm: Cleaved into a 85 kDa membrane-spanning subunit (LRP-85) and a 515 kDa large extracellular domain (LRP-515) that remains non- covalently associated. Gamma-secretase-dependent cleavage of LRP- 85 releases the intracellular domain from the membrane.
Ptm: Phosphorylated on serine and threonine residues.
Ptm: Phosphorylated on tyrosine residues upon stimulation with PDGF. Tyrosine phosphorylation promotes interaction with SHC1.
Ptm: The N-terminus is blocked.
Similarity: Belongs to the LDLR family.
Similarity: Contains 22 EGF-like domains. {ECO
Similarity: Contains 31 LDL-receptor class A domains.
Similarity: Contains 34 LDL-receptor class B repeats.
Subcellular Location: Low-density lipoprotein receptor-related protein 1 515 kDa subunit: Cell membrane; Peripheral membrane protein; Extracellular side. Membrane, coated pit.
Subcellular Location: Low-density lipoprotein receptor-related protein 1 85 kDa subunit: Cell membrane; Single-pass type I membrane protein. Membrane, coated pit.
Subcellular Location: Low-density lipoprotein receptor-related protein 1 intracellular domain: Cytoplasm. Nucleus. Note=After cleavage, the intracellular domain (LRPICD) is detected both in the cytoplasm and in the nucleus.
Subunit: Heterodimer of an 85-kDa membrane-bound carboxyl subunit and a non-covalently attached 515-kDa N-terminal subunit. Intracellular domain interacts with MAFB (By similarity). Found in a complex with PID1/PCLI1, LRP1 and CUBNI. Interacts with SNX17, PID1/PCLI1, PDGF and CUBN. The intracellular domain interacts with SHC1, GULP1 and DAB1. Interacts with LRPAP1. Can weakly interact (via NPXY motif) with DAB2 (via PID domain); the interaction is enhanced by tyrosine phosphorylation of the NPXY motif. Interacts with bacterial exotoxins. {ECO
Tissue Specificity: Most abundant in liver, brain and lung.
KEGG pathways: Alzheimer's disease; Malaria
Reactome pathways: Scavenging of heme from plasma
GO function: apolipoprotein binding (IDA); calcium ion binding (ISS); lipoprotein particle receptor binding (IC); lipoprotein transporter activity (NAS); poly(A) RNA binding (IDA); protein complex binding (IDA); receptor activity (TAS)
GO process: aging (IEA); aorta morphogenesis (ISS); apoptotic cell clearance (ISS); beta-amyloid clearance (TAS); cell proliferation (IEA); cholesterol metabolic process (IEA); lipoprotein metabolic process (IEA); lipoprotein transport (NAS); negative regulation of neuron apoptotic process (IEA); negative regulation of platelet-derived growth factor receptor-beta signaling pathway (ISS); negative regulation of smooth muscle cell migration (ISS); negative regulation of Wnt signaling pathway (ISS); phototransduction, visible light (TAS); positive regulation of cholesterol efflux (ISS); positive regulation of lipid transport (ISS); positive regulation of protein transport (IEA); protein kinase C-activating G-protein coupled receptor signaling pathway (IEA); receptor-mediated endocytosis (IEA); regulation of actin cytoskeleton organization (ISS); regulation of cholesterol transport (ISS); regulation of phospholipase A2 activity (ISS); retinoid metabolic process (TAS)
GO component: clathrin-coated vesicle (IEA); coated pit (IEA); dendrite (IEA); endocytic vesicle membrane (TAS); endosome (IEA); focal adhesion (IDA); integral component of plasma membrane (ISS); lysosomal membrane (IDA); neuronal cell body (IEA); nucleus (IEA); plasma membrane (TAS); receptor complex (IDA)
Domains: Complement Clr-like EGF domain; EGF-like calcium-binding domain; EGF-like calcium-binding, conserved site; EGF-like, conserved site; EGF-type aspartate/asparagine hydroxylation site; Epidermal growth factor-like domain; Insulin-like growth factor binding protein, N-terminal; LDLR class B repeat; Low-density lipoprotein (LDL) receptor class A repeat; Low-density lipoprotein (LDL) receptor class A, conserved site; Six-bladed beta-propeller, TolB-like